MNXR120943: reaction in the MetaNetX namespace

Reaction: a protein containing an L-serine-L-aspartate motif (MNXM166824) + H2O (WATER) = L-serino group (MNXM59540) + L-alpha-aspartyl group (MNXM729807)
Not balanced or not checked.
Compounds:
- a protein containing an L-serine-L-aspartate motif (MNXM166824; metacycM:Protein-L-Ser-L-Asp), C7H9N2O5*2, charge -1, SMILES [*]N[C@@H](CO)C(=O)N[C@@H](CC(=O)[O-])C([*])=O
- H2O (WATER; mnx:WATER), H2O, charge 0, SMILES [H]O[H]
- L-serino group (MNXM59540; chebi:32839), C3H6NO3*, charge 0, SMILES [*]N[C@@H](CO)C(=O)O
- L-alpha-aspartyl group (MNXM729807; chebi:32462), C4H6NO3*, charge 0, SMILES [*]C(=O)[C@@H](N)CC(=O)O
EC numbers: 3.4.21

The same reaction in each source database:
- MetaCyc RXN-17474: a protein containing an L-serine-L-aspartate motif + H2O = a [protein] C-terminal L-serine + an N-terminal L-aspartyl-[protein]
- ModelSEED rxn48477: H2O + Protein-L-Ser-L-Asp = Proteins-With-N-Terminal-Asp + Proteins-With-C-Terminal-Ser
